SUN1: innate immunity interactions
Curated in InnateDB. Organism: Homo sapiens.

- ZACN interacts with SUN1 (physical association). anti bait coimmunoprecipitation, epithelial cell, embryonic kidney cell line, PMID 26186194